EC 1.8.1.7: glutathione-disulfide reductase

Reaction catalysed:
- 2 glutathione + NADP(+) = glutathione disulfide + NADPH + H(+)
Other names: glutathione reductase; glutathione reductase (NADPH); glutathione S-reductase; GSH reductase; GSSG reductase; NADPH:oxidized-glutathione oxidoreductase; NADPH-glutathione reductase; NADPH-GSSG reductase
Comments:
- Activity is dependent on a redox-active disulfide in each of the active centers.
- Formerly EC 1.6.4.2.
Class: Oxidoreductases (EC 1.-.-.-) > Acting on a sulfur group of donors (EC 1.8.-.-) > With NAD(+) or NADP(+) as acceptor (EC 1.8.1.-)
Rhea reactions: 2 glutathione + NADP(+) = glutathione disulfide + NADPH + H(+) (RHEA:11740)
Cofactors recorded on its proteins: FAD (33)
Pathways recorded on its proteins:
- Xenobiotic degradation; (2,4,5-trichlorophenoxy)acetate degradation (1)

Swiss-Prot proteins (33 in 30 organisms):
- Arabidopsis thaliana (Mouse-ear cress): At3g24170 (P48641), EMB2360 (P42770)
- Brassica rapa subsp. pekinensis (Chinese cabbage) (Brassica pekinensis): GR1 (O04955)
- Burkholderia cepacia (Pseudomonas cepacia): gor (P48639)
- Caenorhabditis elegans: gsr-1 (Q93379), trxr-2 (P30635)
- Callithrix jacchus (White-tufted-ear marmoset) (Simia Jacchus): GSR (A2TIL1)
- Candida glabrata (strain ATCC 2001 / BCRC 20586 / JCM 3761 / NBRC 0622 / NRRL Y-65 / CBS 138) (Yeast) (Nakaseomyces glabratus): GLR1 (Q6FRV2)
- Debaryomyces hansenii (strain ATCC 36239 / CBS 767 / BCRC 21394 / JCM 1990 / NBRC 0083 / IGC 2968) (Yeast) (Torulaspora hansenii): GLR1 (Q6BPI1)
- Dictyostelium discoideum (Social amoeba): gsr (Q8T137)
- Eremothecium gossypii (strain ATCC 10895 / CBS 109.51 / FGSC 9923 / NRRL Y-1056) (Yeast) (Ashbya gossypii): GLR1 (Q74ZK4)
- Escherichia coli (strain K12): gor (P06715)
- Glycine max (Soybean) (Glycine hispida): GR (P48640)
- Haemophilus influenzae (strain ATCC 51907 / DSM 11121 / KW20 / Rd): gor (P43783)
- Homo sapiens (Human): GSR (P00390)
- Kluyveromyces lactis (strain ATCC 8585 / CBS 2359 / DSM 70799 / NBRC 1267 / NRRL Y-1140 / WM37) (Yeast) (Candida sphaerica): GLR1 (Q6HA23)
- Mus musculus (Mouse): Gsr (P47791)
- Neurospora crassa (strain ATCC 24698 / 74-OR23-1A / CBS 708.71 / DSM 1257 / FGSC 987): gtr-1 (Q873E8)
- Nicotiana tabacum (Common tobacco): GOR (P80461)
- Nostoc sp. (strain PCC 7120 / SAG 25.82 / UTEX 2576): gor (P48638)
- Oryza sativa subsp. japonica (Rice): GRC2 (P48642)
- Pisum sativum (Garden pea) (Lathyrus oleraceus): Q43621, GR (P27456)
- Plasmodium falciparum (isolate 3D7): GR (O15770)
- Plasmodium falciparum (isolate K1 / Thailand): GR (Q94655)
- Pseudomonas aeruginosa (strain ATCC 15692 / DSM 22644 / CIP 104116 / JCM 14847 / LMG 12228 / 1C / PRS 101 / PAO1): gor (P23189)
- Rattus norvegicus (Rat): Gsr (P70619)
- Saccharomyces cerevisiae (strain ATCC 204508 / S288c) (Baker's yeast): GLR1 (P41921)
- Schizosaccharomyces pombe (strain 972 / ATCC 24843) (Fission yeast): pgr1 (P78965)
- Spinacia oleracea (Spinach): Q43154
- Spirulina sp: P11804
- Streptococcus thermophilus: gor (Q60151)
- Yarrowia lipolytica (strain CLIB 122 / E 150) (Yeast) (Candida lipolytica): GLR1 (Q6C5H4)
